Angiotensin-converting enzyme 2 (gene ACE2, UniProt Q58DD0, BMDBP01039)

Organism: Bos taurus
Type: enzyme
EC: 3.4.17.23, 3.4.17.-
General function: Involved in carboxypeptidase activity
Specific function: Carboxypeptidase which converts angiotensin I to angiotensin 1-9, a peptide of unknown function, and angiotensin II to angiotensin 1-7, a vasodilator. Also able to hydrolyze apelin-13 and dynorphin-13 with high efficiency. May be an important regulator of heart function (By similarity). Plays an important role in amino acid transport by acting as binding partner of amino acid transporter SLC6A19 in intestine, regulating trafficking, expression on the cell surface, and its catalytic activity (By similarity).

Associated metabolites
Chlorine; Zinc

Pathways
Angiotensin Metabolism (SMP0119379)